Organism: Homo sapiens

Regulation collected from pathway and interaction resources:
ATM (Serine-protein kinase ATM) acts on [this gene product] [PhosphoSite, REACH, SPIKE, Sparser; PMID 31766690, 33351793, 17525332]
ATR (Serine/threonine-protein kinase ATR) acts on [this gene product] [PhosphoSite, REACH; PMID 33351793]
Signalling regulators without a cited paper, each activates [this gene product]: BMPR1A, MAPK10, MAPK7, MAPKAPK5, PRKCA, RAF1, TGFBR2, TNNI3K [Wang]
ATF4 (Cyclic AMP-dependent transcription factor ATF-4) induces transcription of [this gene product] [ARACNe-GTEx, ReMap, SIGNOR, DoRothEA confidence C; PMID 33384352]
Phosphorylation at Ser101 by ATM [PhosphoSite, REACH, Sparser; PMID 31766690, 33351793]; ATR [PhosphoSite, REACH; PMID 33351793]
Phosphorylation at Ser241 by ATR [PhosphoSite, REACH; PMID 33351793]; ATM [PhosphoSite, REACH; PMID 33351793]
Binding partners, no direction known: [this gene product] [DIP, HINT; PMID 24095058, 22353712, 26433229]; SIRT2 [HINT, SPIKE; PMID 17353931, 33961781, 17145710]

Intercellular roles and location: intracellular

Target: SARS1
Identifier: P49591
Protein name: Serine--tRNA ligase, cytoplasmic